Pathway: protoporphyrin-IX biosynthesis
Organism: Geotalea uraniireducens (strain Rf4) (Geobacter uraniireducens)

Class: Porphyrin-containing compound metabolism

Sub-pathway: 5-aminolevulinate from L-glutamyl-tRNA(Glu)
Step 1 of 2: Glutamyl-tRNA reductase, gene hemA (Gura_0360), UniProt A5GCW3, EC 1.2.1.70
  (S)-4-amino-5-oxopentanoate + tRNA(Glu) + NADP(+) = L-glutamyl-tRNA(Glu) + NADPH + H(+) [RHEA:12344]
  Function: Catalyzes the NADPH-dependent reduction of glutamyl-tRNA(Glu) to glutamate 1-semialdehyde (GSA).
  Evidence for the pathway: by sequence model
Step 2 of 2: Glutamate-1-semialdehyde 2,1-aminomutase, gene hemL (Gura_4245), UniProt A5G9C0, EC 5.4.3.8
  (S)-4-amino-5-oxopentanoate = 5-aminolevulinate [RHEA:14265]
  Cofactors: pyridoxal 5'-phosphate
  Location: Cytoplasm
  Evidence for the pathway: by sequence model

Sub-pathway: coproporphyrinogen-III from 5-aminolevulinate
Step 2 of 4: Porphobilinogen deaminase, gene hemC (Gura_0359), UniProt A5GCW2, EC 2.5.1.61
  4 porphobilinogen + H2O = hydroxymethylbilane + 4 NH4(+) [RHEA:13185]
  Cofactors: dipyrromethane
  Function: Tetrapolymerization of the monopyrrole PBG into the hydroxymethylbilane pre-uroporphyrinogen in several discrete steps.
  Evidence for the pathway: by sequence model
Step 4 of 4: Uroporphyrinogen decarboxylase, gene hemE (Gura_0015), UniProt A5GDW7, EC 4.1.1.37
  uroporphyrinogen III + 4 H(+) = coproporphyrinogen III + 4 CO2 [RHEA:19865]
  Location: Cytoplasm
  Function: Catalyzes the decarboxylation of four acetate groups of uroporphyrinogen-III to yield coproporphyrinogen-III.
  Evidence for the pathway: by sequence model
